# Tetrabromobisphenol A <=> Tribromobisphenol A + Hydrobromic acid
KEGG reaction R06876

Equation:
Tetrabromobisphenol A <=> Tribromobisphenol A + Hydrobromic acid

Compounds:
  Tetrabromobisphenol A (C13620, C15H12Br4O2)
  Tribromobisphenol A (C13621, C15H13Br3O2)
  Hydrobromic acid (C13645, HBr)

Substrate-product pairs:
  Tetrabromobisphenol A / Tribromobisphenol A (RC00949)

Pathways:
  Bisphenol degradation (map00363)
  Microbial metabolism in diverse environments (map01120)

Enzymes:
  (EC 1.97.1.-)

Comment:
  3,3',5,5'-tetrabromobisphenol A reductive dehalogenase
